# FAM83B
Organism: Homo sapiens

Complexes listed under this subunit:
1. SACK1B x2 [PDB; PDB:5qhl, PDB:5lzk, PDB:5qhk, PDB:5qhj, PDB:5qhi]